Reaction: Phosphoenolpyruvate + 1,N6-Ethenoadenosine 5'-diphosphate <-> Pyruvate + 1,N6-Ethenoadenosine 5'-triphosphate (SABIO-RK)

Oryctolagus cuniculus: pyruvate kinase (EC 2.7.1.40), PKM (P11974). Source: Nucleotide specificity of pyruvate kinase and phosphoenolpyruvate carboxykinase (PMID 1009117).
  - Phosphoenolpyruvate + 1,N6-Ethenoadenosine 5'-diphosphate => 1,N6-Ethenoadenosine 5'-triphosphate + Pyruvate; tissue muscle; rate law Michaelis-Menten; pH 7.4, 25 °C; Vmax 0.003773 mol s^-1 g^-1, concentration(Phosphoenolpyruvate) 0.0005 M, Km(1,N6-Ethenoadenosine 5'-diphosphate) 0.0003 M